isoalloxazine
Rattus norvegicus, Comparative Toxicogenomics Database, MeSH C008173

Interactions in context:
- isoalloxazine binds to and results in decreased activity of ADORA2B protein (PMID 16601261)
- [isoalloxazine binds to and results in decreased activity of ADORA2B protein] which results in decreased susceptibility to alpha-Amino-3-hydroxy-5-methyl-4-isoxazolepropionic Acid (PMID 16601261)
- isoalloxazine inhibits the reaction [alpha-Amino-3-hydroxy-5-methyl-4-isoxazolepropionic Acid results in increased activity of ADORA2B protein] (PMID 16601261)
